ModelSEED biochemistry: EC 2.6.99

10 reactions.

rxn47935 | unnamed reaction | H2O + FAD + (2S,3R)-4-(2-aminophenyl)-2-amino-3-hydroxy-4-oxobutanoate <=> 2 H+ + FADH2 + (2S,3R)-2-[(2-aminophenyl)amino]-3-carboxy-3-hydroxypropanoate | EC 2.6.99.-; MetaCyc RXN-17144
rxn06519 | dATP:depurinated-DNA purinetransferase | dATP + Depurinated DNA <=> Deoxyribose triphosphate + DNA | EC 2.6.99.1; not balanced as written (MI:C:-5/H:-3/N:-5/O:-3/P:-1/R:1|CI:2)
rxn07226 | dGTP:depurinated-DNA purine transferase | dGTP + Depurinated DNA <=> Deoxyribose triphosphate + DNA | EC 2.6.99.1; not balanced as written (MI:C:-5/H:-3/N:-5/O:-4/P:-1/R:1|CI:2)
rxn11580 | dATP:depurinated-DNA purinetransferase | dATP + Depurinated DNA <=> Deoxyribose triphosphate + DNA adenine | EC 2.6.99.1; KEGG R03904
rxn11679 | dGTP:depurinated-DNA purine transferase | dGTP + Depurinated DNA <=> Deoxyribose triphosphate + DNA containing guanine | EC 2.6.99.1; KEGG R07278
rxn19446 | dATP(dGTP)-DNA purinetransferase | dATP + Depurinated-DNA <=> Deoxyribose triphosphate + DNA-N | EC 2.6.99.1; MetaCyc DATPDGTP--DNA-PURINE-TRANSFERASE-RXN; also called dATP(dGTP):depurinated-DNA purine transferase; not balanced as written (MI:C:-5/H:-4/N:-5/R:1)
rxn24517 | dATP(dGTP)-DNA purinetransferase | dGTP + Depurinated-DNA <=> Deoxyribose triphosphate + DNA-N | EC 2.6.99.1; MetaCyc RXN-7910; also called dATP(dGTP):depurinated-DNA purine transferase; not balanced as written (MI:C:-5/H:-4/N:-5/O:-1/R:1)
rxn04070 | pyridoxine 5'-phosphate synthase | 1-deoxy-D-xylulose5-phosphate + 3-Amino-2-oxopropyl phosphate => 2 H2O + Phosphate + H+ + Pyridoxine phosphate | EC 2.6.99.2; KEGG R05838; MetaCyc PDXJ-RXN; BiGG PDX5PS2; Rhea 15265, 15266, 15267, 15268; also called 1-deoxy-D-xylulose-5-phosphate:3-amino-2-oxopropyl phosphate 3-amino-2-oxopropyltransferase (phosphate-hydrolysing, cyclizing); PNP synthase; PdxJ; pyridoxine 5-phosphate phospho lyase
rxn40255 | O-acetyl-L-serine:hydroxyurea 2-amino-2-carboxyethyltransferase | O-Acetyl-L-serine + Hydroxyurea <=> Acetate + H+ + O-Ureido-L-serine | EC 2.6.99.3; KEGG R10461; MetaCyc RXN-14458; Rhea 36263, 36264, 36265, 36266
rxn40394 | L-threonylcarbamoyladenylate:adenine in tRNA N6-L-threonylcarbamoyltransferase | tRNA adenine + L-Threonylcarbamoyladenylate <=> AMP + H+ + N6-L-Threonylcarbamoyladenine in tRNA | EC 2.6.99.4; KEGG R10648